asparasone biosynthetic gene cluster (FunBGCs FBGC00248)

Organism: Aspergillus flavus NRRL3357
Core enzymes: NR-PKS

Genes, in cluster order
- mfs2 (G4B84_001191; QMW25946.1; 511 aa, +): major facilitator superfamily transporter MFS2
- mfs1 (G4B84_001192; QMW25947.1; 529 aa, +): major facilitator superfamily transporter MFS1
- pks27 (G4B84_001193; QMW25948.1; 2045 aa, -): polyketide synthase Pks27
- znf27 (G4B84_001194; QMW25949.1; 397 aa, +): transcription factor Znf27

References: PMID 24412484, doi:10.1016/j.fgb.2014.01.001